Drug metabolism - other enzymes in an organism that the file does not name
Subsystem of OptFlux repository model iCM925, a genome-scale metabolic model of an organism that the file does not name. It holds 10 reactions and 13 genes.

1. DHFAH
   56dihydro5fluor + h2o → fluroureid + 2 h  (cytoplasm)
   Genes: Cbei_1942 or Cbei_1970

2. DOFCAH
   5dxy5fluroctdn + 3 h + h2o → 5dxy5fluor + nh4  (cytoplasm)
   Genes: Cbei_3128 or Cbei_3434

3. FMPDP
   5FU + 3 h + prpp ⇌ 5fluoromp + ppi  (cytoplasm)
   Genes: Cbei_1006

4. MTHMPRNDP
   6methylmercpt + h + prpp → 6meth5mpribnucl + ppi  (cytoplasm)
   Genes: Cbei_0099 or Cbei_4228

5. PART
   5FU + 4 h + r1p → 5fluoro + pi  (cytoplasm)
   Genes: Cbei_3129

6. FRDK
   5fluoro + atp → 5fluoromp + adp + 2 h  (cytoplasm)
   Genes: Cbei_2856 or Cbei_4512

7. TGMPDP
   prpp + thiogn → 6thiogump + h + ppi  (cytoplasm)
   Genes: Cbei_0099 or Cbei_4228

8. THMPDP
   2 h + mrcptprn + prpp → 6t5mp + ppi  (cytoplasm)
   Genes: Cbei_0099 or Cbei_4228

9. TMPNADOR
   6t5mp + h2o + nad → 6thioxan5mp + 3 h + nadh  (cytoplasm)
   Genes: Cbei_0331 or Cbei_2114

10. TXMPGAL
   6thioxan5mp + atp + gln-L + h2o → 6thiogump + amp + glu-L + 2 h + ppi  (cytoplasm)
   Genes: Cbei_0332

Genes: Cbei_1942, Cbei_1970, Cbei_3128, Cbei_3434, Cbei_1006, Cbei_2856, Cbei_4512, Cbei_0099, Cbei_4228, Cbei_3129, Cbei_0331, Cbei_2114, Cbei_0332